PEDS1-UBE2V1 (Homo sapiens): relations recorded in Comparative Toxicogenomics Database
Gene-to-gene relations here were derived automatically, often by joining two papers through a shared chemical. They need not mean that one gene acts on the other.

PEDS1-UBE2V1 is affected by 2,3,7,8-tetrachlorodibenzodioxine [PMID 29704546]; Bisphenol B [PMID 34186270]; CGP 52608 [PMID 28238834]; CH-223191 [PMID 29704546]; aflatoxin B1 [PMID 27153756]; atrazine [PMID 22378314]; bisphenol A [PMID 37244401]; cisplatin [PMID 27392435]; doxorubicin [PMID 29803840]; ivermectin [PMID 32959892]; valproic acid [PMID 29154799].
PEDS1-UBE2V1 is in a complex with RORA.